Enzyme: arginine deiminase
EC 3.5.3.6
Class: Hydrolases > Acting on carbon-nitrogen bonds, other than peptide bonds > In linear amidines
Systematic name: L-arginine iminohydrolase
Also called: arginine dihydrolase; citrulline iminase; L-arginine deiminase

Reaction
- L-arginine + H2O = L-citrulline + NH3

Reactions in KEGG
- Amidine + H2O <=> Amide + Ammonia (R06138)
- L-Arginine + H2O <=> L-Citrulline + Ammonia (R00552)

Substrates
- L-arginine; H2O

Products
- L-citrulline; NH3

Pathways
- Arginine biosynthesis (map00220)
- Metabolic pathways (map01100)
- Biosynthesis of secondary metabolites (map01110)

Comment
- Also acts on canavanine.

Orthologs
- arginine deiminase (arcA, K01478)

History
- EC 3.5.3.6 created 1961

References
- OGINSKY EL and GEHRIG RF. The arginine dihydrolase system of Streptococcus faecalis.  II.  Properties of arginine desimidase. J Biol Chem 198:799-805 (1952) PMID:12999797
- PETRACK B et al. Behavior of purified arginine desiminase from S. faecalis. Arch Biochem Biophys 69:186-97 (1957) PMID:13445192
- RATNER S. Urea synthesis and metabolism of arginine and citrulline. Adv Enzymol Relat Subj Biochem 15:319-87 (1954) PMID:13158183
